# Cellohexaose
KEGG glycan G01967
Also called: (Glc)6

## Properties
* Mass: 990.9
* Composition: (Glc)6

## Reactions
* Celloheptaose + H2O <=> Cellohexaose + D-Glucose (R06108, EC 3.2.1.74)
* Cellohexaose + H2O <=> Cellopentaose + D-Glucose (R06109, EC 3.2.1.74)

## Comment
* Same as: C06217

## Cross-references
* CCSD
* :
* 12447
* 14019
* 20416
* 23722
* 26543
* GlyTouCan:
* G22490RY
* JCGGDB:
* JCGG-STR009100
